Guaiacol
Cricetulus griseus, Comparative Toxicogenomics Database, MeSH D006139

Guaiacol metabolite results in increased activity of protein:
- AKR1B1 (PMID 14676331)
